Candidate Homo sapiens genes, from OCR of the figure and alias matching: CHEK2, ATM, BRCA1

Caption: E6 expressing cells depend on ATM/CHK2/BRCA1 axis for survival. HPV E6 induces p53 degradation avoiding cell cycle arrest and apoptosis. Double strand breaks are processed by BRCA1 and other proteins warranting minimal genome stability. CHK2 signaling reinforces E6 inhibitory effect on p53. Silencing or inhibition of ATM/CHK2/BRCA1 shifts the balance inducing the accumulation of DNA lesions that reduce cell viability.
Paper: ATM Pathway Is Essential for HPV–Positive Human Cervical Cancer-Derived Cell Lines Viability and Proliferation. Walason Abjaude, et al. Pathogens. 2022 Jun;11(6):637. PMC9228918, F7
Pathway figure: ATM Pathway Is Essential for HPV–Positive Human Cervical Cancer-Derived Cell Lines Viability and Proliferation
